MNXR125727: Stearoyl-CoA:malonyl-CoA C-acyltransferase (decarboxylating, oxoacyl- and enoyl-reducing)

Reaction: 2 NADH (MNXM10) + octadecanoyl-CoA (MNXM1104352) + malonyl-CoA (MNXM1106093) + 3 H(+) (MNXM1) = eicosanoyl-CoA (MNXM1103962) + CO2 (MNXM13) + CoA (MNXM727276) + 2 NAD(+) (MNXM8) + H2O (WATER)
Mass and charge balanced.
Compounds:
- NADH (MNXM10; chebi:57945), C21H27N7O14P2, charge -2, SMILES NC(=O)C1=CN([C@@H]2O[C@H](COP(=O)([O-])OP(=O)([O-])OC[C@H]3O[C@@H](N4C=NC5=C4N=CN=C5N)[C@H](O)[C@@H]3O)[C@@H](O)[C@H]2O)C=CC1
- octadecanoyl-CoA (MNXM1104352; chebi:57394), C39H66N7O17P3S, charge -4, SMILES CCCCCCCCCCCCCCCCCC(=O)SCCNC(=O)CCNC(=O)[C@H](O)C(C)(C)COP(=O)([O-])OP(=O)([O-])OC[C@H]1O[C@@H](N2C=NC3=C2N=CN=C3N)[C@H](O)[C@@H]1OP(=O)([O-])[O-]
- malonyl-CoA (MNXM1106093; chebi:57384), C24H33N7O19P3S, charge -5, SMILES CC(C)(COP(=O)([O-])OP(=O)([O-])OC[C@H]1O[C@@H](N2C=NC3=C2N=CN=C3N)[C@H](O)[C@@H]1OP(=O)([O-])[O-])[C@@H](O)C(=O)NCCC(=O)NCCSC(=O)CC(=O)[O-]
- H(+) (MNXM1; mnx:PROTON), H, charge 1, SMILES [H+]
- eicosanoyl-CoA (MNXM1103962; chebi:57380), C41H70N7O17P3S, charge -4, SMILES CCCCCCCCCCCCCCCCCCCC(=O)SCCNC(=O)CCNC(=O)[C@H](O)C(C)(C)COP(=O)([O-])OP(=O)([O-])OC[C@H]1O[C@@H](N2C=NC3=C2N=CN=C3N)[C@H](O)[C@@H]1OP(=O)([O-])[O-]
- CO2 (MNXM13; chebi:16526), CO2, charge 0, SMILES O=C=O
- CoA (MNXM727276; chebi:57287), C21H32N7O16P3S, charge -4, SMILES CC(C)(COP(=O)([O-])OP(=O)([O-])OC[C@H]1O[C@@H](N2C=NC3=C2N=CN=C3N)[C@H](O)[C@@H]1OP(=O)([O-])[O-])[C@@H](O)C(=O)NCCC(=O)NCCS
- NAD(+) (MNXM8; chebi:57540), C21H26N7O14P2, charge -1, SMILES NC(=O)C1=CC=C[N+]([C@@H]2O[C@H](COP(=O)([O-])OP(=O)([O-])OC[C@H]3O[C@@H](N4C=NC5=C4N=CN=C5N)[C@H](O)[C@@H]3O)[C@@H](O)[C@H]2O)=C1
- H2O (WATER; mnx:WATER), H2O, charge 0, SMILES [H]O[H]
EC numbers: 2.3.1.119 (Transferred entry: 1.1.1.330, 1.3.1.93, 2.3.1.199 and 4.2.1.134)

The same reaction in each source database:
- ModelSEED rxn06135 (Stearoyl-CoA:malonyl-CoA C-acyltransferase (decarboxylating, oxoacyl- and enoyl-reducing); C18-CoA elongase; R02223; acyl-CoA elongase; fatty acid elongase-(NAD); icosanoyl-CoA synthase; stearoyl-CoA elongase; stearoyl-CoA:malonyl-CoA C-acyltransferase (decarboxylating, oxoacyl- and enoyl-reducing)): 2 NADH + 3 H+ + Malonyl-CoA + strcoa = H2O + 2 NAD + CoA + CO2 + Icosanoyl-CoA
- ModelSEED rxn33212 (fatty acid elongase-(NAD); C18-CoA elongase; Stearoyl-CoA:malonyl-CoA C-acyltransferase (decarboxylating, oxoacyl- and enoyl-reducing); acyl-CoA elongase; icosanoyl-CoA synthase; rxn402_r; stearoyl-CoA elongase; stearoyl-CoA:malonyl-CoA C-acyltransferase (decarboxylating, oxoacyl- and enoyl-reducing)): 2 NADH + 3 H+ + Malonyl-CoA + strcoa = H2O + 2 NAD + CoA + CO2 + Icosanoyl-CoA
